Pathway figure: Trans-(−)-Kusunokinin: A Potential Anticancer Lignan Compound against HER2 in Breast Cancer Cell Lines?
Paper: Trans-(−)-Kusunokinin: A Potential Anticancer Lignan Compound against HER2 in Breast Cancer Cell Lines?. Thidarath Rattanaburee, et al. Molecules. 2021 Aug;26(15):4537. PMC8348432, F8
Automatic matches of the figure's words to Homo sapiens gene names (unchecked): RALA, CDK6, CDK4, CCND1, CCNB1

Caption: The proposed pathway of trans-(−)-kusunokinin binds HER2 protein on breast cancer cells. A number denotes the binding energy in kcal/mol from molecular docking analysis. The red arrow refers to the decreasing of proteins on MCF-7 cells by trans-(−)-kusunokinin. The PDB identification code of each protein is shown as the underlined text.
